UREA CYCLE in Arabidopsis thaliana
Subsystem of Published model iRS1597, a genome-scale metabolic model of Arabidopsis thaliana. It holds 1 reaction and 1 gene.
The model file names no subsystems; reactions are grouped by the subsystem or pathway that their identifiers have in BiGG, VMH, KEGG or MetaCyc, so a group may be only a fragment of its pathway.

1. R07641_c
   2 ATP + NH3 + HCO3- ⇌ 2 ADP + Orthophosphate + H+ + Carbamoyl phosphate  (cytoplasm)
   Genes: CARB